Reaction: CPD-5167 (MNXM1364594) + H(+) (MNXM1) + C80 dolichol phosphate (MNXM731232) = alpha-D-Man-(1->2)-alpha-D-Man-(1->2)-alpha-D-Man-(1->3)-[alpha-D-Man-(1->2)-alpha-D-Man-(1->3)-alpha-D-Man-(1->6)]-beta-D-Man-(1->4)-beta-D-GlcNAc-(1->4)-alpha-D-GlcNAc-diphosphodolichol (MNXM726739) + a dolichyl beta-D-mannosyl phosphate (MNXM733599)
Mass and charge balanced.
Compounds:
- CPD-5167 (MNXM1364594; seedM:cpd24560), C144H238N2O57P2, charge -2, SMILES CC(=O)N[C@H]1[C@@H](OP(=O)([O-])OP(=O)([O-])OCCC(C)CC/C=C(/C)CC/C=C(/C)CC/C=C(/C)CC/C=C(/C)CC/C=C(/C)CC/C=C(/C)CC/C=C(/C)CC/C=C(/C)CC/C=C(/C)CC/C=C(/C)CC/C=C(/C)CC/C=C(/C)CC/C=C(\C)CC/C=C(\C)CCC=C(C)C)O[C@H](CO)[C@@H](O[C@@H]2O[C@H](CO)[C@@H](O[C@@H]3O[C@H](CO[C@H]4O[C@H](CO[C@H]5O[C@H](CO)[C@@H](O)[C@H](O)[C@@H]5O)[C@@H](O)[C@H](O[C@H]5O[C@H](CO)[C@@H](O)[C@H](O)[C@@H]5O[C@H]5O[C@H](CO)[C@@H](O)[C@H](O)[C@@H]5O)[C@H]4O)[C@@H](O)[C@H](O[C@H]4O[C@H](CO)[C@@H](O)[C@H](O)[C@@H]4O[C@H]4O[C@H](CO)[C@@H](O)[C@H](O)[C@@H]4O[C@H]4O[C@H](CO)[C@@H](O)[C@H](O)[C@@H]4O)[C@@H]3O)[C@@H](O)[C@H]2NC(C)=O)[C@@H]1O
- H(+) (MNXM1; mnx:PROTON), H, charge 1, SMILES [H+]
- C80 dolichol phosphate (MNXM731232; metacycM:CPD-17833), C80H131O4P, charge -2, SMILES CC(C)=CCC/C(C)=C/CC/C(C)=C/CC/C(C)=C\CC/C(C)=C\CC/C(C)=C\CC/C(C)=C\CC/C(C)=C\CC/C(C)=C\CC/C(C)=C\CC/C(C)=C\CC/C(C)=C\CC/C(C)=C\CC/C(C)=C\CC/C(C)=C\CCC(C)CCOP(=O)([O-])[O-]
- alpha-D-Man-(1->2)-alpha-D-Man-(1->2)-alpha-D-Man-(1->3)-[alpha-D-Man-(1->2)-alpha-D-Man-(1->3)-alpha-D-Man-(1->6)]-beta-D-Man-(1->4)-beta-D-GlcNAc-(1->4)-alpha-D-GlcNAc-diphosphodolichol (MNXM726739; metacycM:CPD-5166), C138H228N2O52P2, charge -2, SMILES CC(=O)N[C@H]1[C@H](O[C@H]2[C@H](O)[C@@H](NC(C)=O)[C@@H](OP(=O)([O-])OP(=O)([O-])OCCC(C)CC/C=C(/C)CC/C=C(/C)CC/C=C(/C)CC/C=C(/C)CC/C=C(/C)CC/C=C(/C)CC/C=C(/C)CC/C=C(/C)CC/C=C(/C)CC/C=C(/C)CC/C=C(/C)CC/C=C(/C)CC/C=C(\C)CC/C=C(\C)CCC=C(C)C)O[C@@H]2CO)O[C@H](CO)[C@@H](O[C@@H]2O[C@H](CO[C@H]3O[C@H](CO)[C@@H](O)[C@H](O[C@H]4O[C@H](CO)[C@@H](O)[C@H](O)[C@@H]4O[C@H]4O[C@H](CO)[C@@H](O)[C@H](O)[C@@H]4O)[C@@H]3O)[C@@H](O)[C@H](O[C@H]3O[C@H](CO)[C@@H](O)[C@H](O)[C@@H]3O[C@H]3O[C@H](CO)[C@@H](O)[C@H](O)[C@@H]3O[C@H]3O[C@H](CO)[C@@H](O)[C@H](O)[C@@H]3O)[C@@H]2O)[C@@H]1O
- a dolichyl beta-D-mannosyl phosphate (MNXM733599; metacycM:CPD-171), C86H142O9P, charge -1, SMILES CC(C)=CCC/C(C)=C/CC/C(C)=C/CC/C(C)=C\CC/C(C)=C\CC/C(C)=C\CC/C(C)=C\CC/C(C)=C\CC/C(C)=C\CC/C(C)=C\CC/C(C)=C\CC/C(C)=C\CC/C(C)=C\CC/C(C)=C\CC/C(C)=C\CCC(C)CCOP(=O)([O-])O[C@@H]1O[C@H](CO)[C@@H](O)[C@H](O)[C@@H]1O

The same reaction in each source database:
- ModelSEED: CPD-171 + CPD-5166 = H+ + CPD-5167 + DOLICHOLP

Names: Dol-P-Man:Man7GlcNAc2-PP-Dol alpha-1,6-mannosyltransferase; ALG12; ALG12 alpha1,6mannosyltransferase; ALG12 mannosyltransferase; EBS4; RXN-5468.c; dolichyl beta-D-mannosyl phosphate:D-Man-alpha-(1->2)-D-Man-alpha-(1->2)-D-Man-alpha-(1->3)-[D-Man-alpha-(1->2)-D-Man-alpha-(1->3)-D-Man-alpha-(1->6)]-D-Man-beta-(1->4)-D-GlcNAc-beta-(1->4)-D-GlcNAc-diphosphodolichol alpha-1,6-mannosyltransferase; dolichyl-P-Man:Man7GlcNAc2-PP-dolichyl alpha6-mannosyltransferase; dolichyl-P-mannose:Man7GlcNAc2-PP-dolichyl mannosyltransferase; RXN-5468.r; dolichyl-P-Man:Man7GlcNAc2-PP-dolichol alpha-1,6-mannosyltransferase
EC numbers: 2.4.1.260 (dolichyl-P-Man:Man7GlcNAc2-PP-dolichol alpha-1,6-mannosyltransferase)
Source identifiers: ModelSEED rxn24091, ModelSEED rxn24092
MetaNetX MNXR197052
